Pronephric distal tubule development via emx1, mecom, tbx2b (D. rerio)
Organism: Danio rerio
Type: Gene Ontology causal activity model
Gene products: emx1, mecom, tbx2b

Activities in causal order:
1. activity of emx1 [mutant phenotype: PMID 30575756]
   is causally upstream of or within step 2 (pronephric distal tubule development) [mutant phenotype: PMID 30575756]
2. pronephric distal tubule development
   results in development of: pronephric distal late tubule [PMID 30575756]
3. activity of mecom [genetic interaction, mutant phenotype: PMID 30575756]
   is causally upstream of or within, positive effect (+) step 4 (tbx2b activity) [genetic interaction, mutant phenotype: PMID 30575756]
4. activity of tbx2b [genetic interaction, mutant phenotype: PMID 30575756]
   is causally upstream of or within, positive effect (+) step 5 (emx1 activity) [genetic interaction, mutant phenotype: PMID 30575756]
5. activity of emx1 [genetic interaction, mutant phenotype: PMID 30575756]
   is causally upstream of or within step 6 (pronephric distal tubule development) [genetic interaction, mutant phenotype: PMID 30575756]
6. pronephric distal tubule development
   results in development of: pronephric distal late tubule [PMID 30575756]